Reactions and enzymes of one metabolic pathway
1. cholesterol + reduced adrenal ferredoxin + O2 = pregnenolone + 4-methylpentanal + oxidized adrenal ferredoxin
   enzyme: cholesterol monooxygenase (side-chain-cleaving) (EC 1.14.15.6) [Homo sapiens CYP11A1; Mus musculus Cyp11a1]
   note: three-step reaction (R01454+R04854+R03933 or R02723+R04855+R03933); natural substrates
   ids: KEGG R02724; MetaCyc 1.14.15.6-RXN; SABIO-RK 2614; BRENDA BR29153,BS386399
2. corticosterone + reduced adrenal ferredoxin + O2 = 18-hydroxycorticosterone + oxidized adrenal ferredoxin + H2O
   enzyme: steroid 11beta-monooxygenase (EC 1.14.15.4) [Homo sapiens CYP11B1, CYP11B2; Mus musculus Cyp11b2]; corticosterone 18-monooxygenase (EC 1.14.15.5) [Homo sapiens CYP11B2; Mus musculus Cyp11b2]
   note: natural substrates, generic
   ids: KEGG R03262; MetaCyc RXN66-360; BRENDA BR40407,BS186781
3. 17alpha,21-dihydroxy-pregn-4-ene-3,20-dione + reduced adrenal ferredoxin + O2 = 11beta,17alpha,21-trihydroxy-pregn-4-ene-3,20-dione + oxidized adrenal ferredoxin + H2O
   enzyme: steroid 11beta-monooxygenase (EC 1.14.15.4) [Homo sapiens CYP11B1, CYP11B2; Mus musculus Cyp11b2]
   note: natural substrates, generic
   ids: MetaCyc RXN66-357; BRENDA BS186773,BS425303
4. 11-deoxycorticosterone + reduced adrenal ferredoxin + O2 = corticosterone + oxidized adrenal ferredoxin + H2O
   enzyme: steroid 11beta-monooxygenase (EC 1.14.15.4) [Homo sapiens CYP11B1, CYP11B2; Mus musculus Cyp11b2]
   note: natural substrates, generic
   ids: MetaCyc RXN66-359; BRENDA BS186778,BS424445
5. 18-hydroxycorticosterone + reduced adrenal ferredoxin + O2 = aldosterone + oxidized adrenal ferredoxin + H2O
   enzyme: steroid 11beta-monooxygenase (EC 1.14.15.4) [Homo sapiens CYP11B1, CYP11B2; Mus musculus Cyp11b2]; corticosterone 18-monooxygenase (EC 1.14.15.5) [Homo sapiens CYP11B2; Mus musculus Cyp11b2]
   note: natural substrates, generic
   ids: KEGG R03263; MetaCyc RXN66-361; BRENDA BS186783,BS424454
6. testosterone + NAD+ = androst-4-ene-3,17-dione + NADH + H+
   enzyme: indanol dehydrogenase (EC 1.1.1.112) [Homo sapiens AKR1C1, AKR1C2]; 3beta(or 20alpha)-hydroxysteroid dehydrogenase (EC 1.1.1.210) [Homo sapiens HSD3B1, AKR1C1, AKR1C3, AKR1C4, HSD17B7; Mus musculus Hsd3b1, Hsd3b4, Hsd3b5, Hsd17b7]; 3alpha(17beta)-hydroxysteroid dehydrogenase (NAD+) (EC 1.1.1.239) [Homo sapiens AKR1C3, HSD17B2, HSD17B8, HSD17B6, HSD17B10; Mus musculus Hsd17b2, Hsd17b8, Hsd17b6, Hsd17b10]; 3alpha-hydroxysteroid 3-dehydrogenase (EC 1.1.1.357) [Homo sapiens AKR1C1, AKR1C2, AKR1C3, AKR1C4]; 3(or 17)beta-hydroxysteroid dehydrogenase (EC 1.1.1.51) [Homo sapiens AKR1C1, AKR1C2, AKR1C4, HSD17B1; Mus musculus Hsd17b1]; 17beta-estradiol 17-dehydrogenase (EC 1.1.1.62) [Homo sapiens AKR1C1, AKR1C2, AKR1C3, AKR1C4, HSD17B11, HSD17B12, HSD17B13, HSD17B1, HSD17B2, HSD17B3, HSD17B7, HSD17B8; Mus musculus Hsd17b11, Hsd17b12, Hsd17b13, Hsd17b1, Hsd17b2, Hsd17b3, Hsd17b7, Hsd17b8, Dhrs11, Hsd17b6, Hsd17b10]; testosterone 17beta-dehydrogenase (NADP+) (EC 1.1.1.64) [Homo sapiens AKR1B15, AKR1C3, HSD17B3; Mus musculus Hsd17b3]
   note: NADP+ (see R01838); natural substrates
   ids: KEGG R01836; MetaCyc 1.1.1.51-RXN_WOP,TESTOSTERONE-17-BETA-DEHYDROGENASE-RXN; SABIO-RK 1915; BRENDA BR29275
7. testosterone + NADP+ = androstenedione + NADPH + H+
   enzyme: 11beta-hydroxysteroid dehydrogenase (EC 1.1.1.146) [Homo sapiens HSD11B1; Mus musculus Hsd11b1; Arabidopsis thaliana HSD1]; estradiol 17alpha-dehydrogenase (EC 1.1.1.148); carbonyl reductase (NADPH) (EC 1.1.1.184) [Homo sapiens CBR1, CBR3, DHRS4; Mus musculus Cbr1, Cbr2, Cbr3, Dhrs4]; alcohol dehydrogenase (NADP+) (EC 1.1.1.2) [Homo sapiens AKR1A1, AKR7A3; Mus musculus Akr1a1; Saccharomyces cerevisiae S288C ADH6, ADH7, YPR1; Escherichia coli K-12 ahr, dkgA, dkgB, gpr, yahK, yeaE, yqhD]; 3(or 17)alpha-hydroxysteroid dehydrogenase (EC 1.1.1.209) [Homo sapiens AKR1C1, AKR1C2, AKR1C4, DHRS9, HSD17B6, RDH16, RDH5; Mus musculus Akr1c21, Dhrs9, Hsd17b6, Rdh16, Rdh5]; 3alpha-hydroxysteroid 3-dehydrogenase (Re-specific) (EC 1.1.1.213); 3alpha(17beta)-hydroxysteroid dehydrogenase (NAD+) (EC 1.1.1.239) [Homo sapiens AKR1C3, HSD17B2, HSD17B8, HSD17B6, HSD17B10; Mus musculus Hsd17b2, Hsd17b8, Hsd17b6, Hsd17b10]; 3alpha-hydroxysteroid 3-dehydrogenase (Si-specific) (EC 1.1.1.50); 3(or 17)beta-hydroxysteroid dehydrogenase (EC 1.1.1.51) [Homo sapiens AKR1C1, AKR1C2, AKR1C4, HSD17B1; Mus musculus Hsd17b1]; 17beta-estradiol 17-dehydrogenase (EC 1.1.1.62) [Homo sapiens AKR1C1, AKR1C2, AKR1C3, AKR1C4, HSD17B11, HSD17B12, HSD17B13, HSD17B1, HSD17B2, HSD17B3, HSD17B7, HSD17B8; Mus musculus Hsd17b11, Hsd17b12, Hsd17b13, Hsd17b1, Hsd17b2, Hsd17b3, Hsd17b7, Hsd17b8, Dhrs11, Hsd17b6, Hsd17b10]; testosterone 17beta-dehydrogenase (NADP+) (EC 1.1.1.64) [Homo sapiens AKR1B15, AKR1C3, HSD17B3; Mus musculus Hsd17b3]
   note: NAD+ (see R01836); natural substrates
   ids: KEGG R01838; MetaCyc 1.1.1.51-RXN,1.1.1.64-RXN; SABIO-RK 1917; BRENDA BR29315
8. testosterone + NADPH + H+ = 5alpha-dihydrotestosterone + NADP+
   enzyme: 3-oxo-5alpha-steroid 4-dehydrogenase (NADP+) (EC 1.3.1.22) [Homo sapiens SRD5A1, SRD5A2, SRD5A3; Mus musculus Srd5a1, Srd5a2, Srd5a3; Arabidopsis thaliana DET2]; 3-oxo-5alpha-steroid 4-dehydrogenase (acceptor) (EC 1.3.99.5)
   note: natural substrates
   ids: KEGG R02497; MetaCyc RXN66-343; SABIO-RK 11551; BRENDA BS258429
9. testosterone + O2 + [reduced NADPH-hemoprotein reductase] = 19-hydroxytestosterone + H2O + [oxidized NADPH-hemoprotein reductase]
   enzyme: aromatase (EC 1.14.14.14) [Homo sapiens CYP19A1; Mus musculus Cyp19a1]
   note: aromatase, ARO   three successive reactions (R02501+R04761+R03087)   subsequently R04761; natural substrates, generic, protein
   ids: KEGG R02501; BRENDA BR50743
10. 3-hydroxy-9,10-secoandrosta-1,3,5(10)-triene-9,17-dione + FMNH2 + O2 = 3,4-dihydroxy-9,10-secoandrosta-1,3,5(10)-triene-9,17-dione + FMN + H2O
   enzyme: 3-hydroxy-9,10-secoandrosta-1,3,5(10)-triene-9,17-dione monooxygenase (EC 1.14.14.12)
   note: natural substrates
   ids: MetaCyc RXN-12717; BRENDA BR49866
11. androsta-1,4-diene-3,17-dione + 2 reduced ferredoxin [iron-sulfur] cluster + 2 H+ + O2 = 9alpha-hydroxyandrosta-1,4-diene-3,17-dione + 2 oxidized ferredoxin [iron-sulfur] cluster + H2O
   enzyme: 3-ketosteroid 9alpha-monooxygenase (EC 1.14.15.30)
   note: natural substrates, generic, protein
   ids: MetaCyc RXN-12691; BRENDA BR49974
12. (1E,2Z)-3-hydroxy-5,9,17-trioxo-4,5:9,10-disecoandrosta-1(10),2-dien-4-oate + H2O = 3-[(3aS,4S,7aS)-7a-methyl-1,5-dioxo-octahydro-1H-inden-4-yl]propanoate + (2Z,4Z)-2-hydroxyhexa-2,4-dienoate
   enzyme: 4,5:9,10-diseco-3-hydroxy-5,9,17-trioxoandrosta-1(10),2-diene-4-oate hydrolase (EC 3.7.1.17)
   note: natural substrates
   ids: MetaCyc RXN-12718; BRENDA BR49990
13. (S)-4-hydroxy-2-oxohexanoate = propanal + pyruvate
   enzyme: 4-hydroxy-2-oxohexanoate aldolase (EC 4.1.3.43)
   note: natural substrates
   ids: MetaCyc RXN-12735; BRENDA BR50714
14. 5-Pregnene-3,20-dione = 4-Pregnene-3,20-dione
   enzyme: steroid DELTA-isomerase (EC 5.3.3.1) [Homo sapiens HSD3B1, HSD3B2; Mus musculus Hsd3b1, Hsd3b2, Hsd3b3, Hsd3b6]
   note: natural substrates
   ids: MetaCyc RXN66-354; BRENDA BS1077
15. 4-androstene-3,17-dione + acceptor = 1,4-androstene-3,17-dione + reduced acceptor
   enzyme: 3-oxosteroid 1-dehydrogenase (EC 1.3.99.4)
   note: natural substrates, generic
   ids: MetaCyc RXN-12714; BRENDA BS258852
16. 17alpha-hydroxyprogesterone + [reduced NADPH-hemoprotein reductase] + O2 = androstenedione + acetate + [oxidized NADPH-hemoprotein reductase] + H2O
   enzyme: 17alpha-hydroxyprogesterone deacetylase (EC 1.14.14.32) [Homo sapiens CYP17A1; Mus musculus Cyp17a1]
   note: 17alpha-hydroxylase/17,20-lyase; natural substrates, generic, protein
   ids: KEGG R08518; BRENDA BR362
17. 19-hydroxytestosterone + O2 + [reduced NADPH-hemoprotein reductase] = 19-oxotestosterone + 2 H2O + [oxidized NADPH-hemoprotein reductase]
   enzyme: aromatase (EC 1.14.14.14) [Homo sapiens CYP19A1; Mus musculus Cyp19a1]
   note: aromatase, ARO   following after R02501   subsequently R03087; natural substrates, generic, protein
   ids: KEGG R04761; BRENDA BR50744
18. 19-oxotestosterone + O2 + [reduced NADPH-hemoprotein reductase] = 17beta-estradiol + formate + H2O + [oxidized NADPH-hemoprotein reductase]
   enzyme: aromatase (EC 1.14.14.14) [Homo sapiens CYP19A1; Mus musculus Cyp19a1]
   note: aromatase, ARO   following after R04761; natural substrates, generic, protein
   ids: KEGG R03087; BRENDA BR50745
19. androst-4-ene-3,17-dione + O2 + [reduced NADPH-hemoprotein reductase] = 19-hydroxyandrost-4-ene-3,17-dione + H2O + [oxidized NADPH-hemoprotein reductase]
   enzyme: aromatase (EC 1.14.14.14) [Homo sapiens CYP19A1; Mus musculus Cyp19a1]
   note: aromatase, ARO   three successive reactions (R01840+R04759+R02351)   subsequently R04759; natural substrates, generic, protein
   ids: KEGG R01840; BRENDA BR50747,BS425925
20. 19-hydroxyandrost-4-ene-3,17-dione + O2 + [reduced NADPH-hemoprotein reductase] = 19-oxo-androst-4-ene-3,17-dione + 2 H2O + [oxidized NADPH-hemoprotein reductase]
   enzyme: aromatase (EC 1.14.14.14) [Homo sapiens CYP19A1; Mus musculus Cyp19a1]
   note: aromatase, ARO   following after R01840   subsequently R02351; natural substrates, generic, protein
   ids: KEGG R04759; BRENDA BR50748,BS425315
21. 19-oxoandrost-4-ene-3,17-dione + O2 + [reduced NADPH-hemoprotein reductase] = estrone + formate + H2O + [oxidized NADPH-hemoprotein reductase]
   enzyme: aromatase (EC 1.14.14.14) [Homo sapiens CYP19A1; Mus musculus Cyp19a1]
   note: aromatase, ARO   following after R04759; natural substrates, generic, protein
   ids: KEGG R02351; BRENDA BR50749,BS425316
22. progesterone + [reduced NADPH-hemoprotein reductase] + O2 = 17alpha-hydroxyprogesterone + [oxidized NADPH-hemoprotein reductase] + H2O
   enzyme: steroid 17alpha-monooxygenase (EC 1.14.14.19) [Homo sapiens CYP17A1; Mus musculus Cyp17a1]; 17alpha-hydroxyprogesterone deacetylase (EC 1.14.14.32) [Homo sapiens CYP17A1; Mus musculus Cyp17a1]
   note: natural substrates, generic, protein
   ids: KEGG R02211; BRENDA BS258003
23. 17alpha-hydroxyprogesterone + [reduced NADPH-hemoprotein reductase] + O2 = 11-deoxycortisol + [oxidized NADPH-hemoprotein reductase] + H2O
   enzyme: steroid 21-monooxygenase (EC 1.14.14.16) [Homo sapiens CYP21A2; Mus musculus Cyp21]
   note: natural substrates, generic, protein
   ids: KEGG R03326; BRENDA BS427270
24. pregnenolone + [reduced NADPH-hemoprotein reductase] + O2 = 17alpha-hydroxypregnenolone + [oxidized NADPH-hemoprotein reductase] + H2O
   enzyme: steroid 17alpha-monooxygenase (EC 1.14.14.19) [Homo sapiens CYP17A1; Mus musculus Cyp17a1]; 17alpha-hydroxyprogesterone deacetylase (EC 1.14.14.32) [Homo sapiens CYP17A1; Mus musculus Cyp17a1]
   note: natural substrates, generic, protein
   ids: KEGG R03783; BRENDA BS427508
25. progesterone + [reduced NADPH-hemoprotein reductase] + O2 = 11-deoxycorticosterone + [oxidized NADPH-hemoprotein reductase] + H2O
   enzyme: steroid 21-monooxygenase (EC 1.14.14.16) [Homo sapiens CYP21A2; Mus musculus Cyp21]
   note: natural substrates, generic, protein
   ids: KEGG R02213; BRENDA BS427511
26. pregnenolone + NAD+ = progesterone + NADH + H+
   enzyme: steroid DELTA-isomerase (EC 5.3.3.1) [Homo sapiens HSD3B1, HSD3B2; Mus musculus Hsd3b1, Hsd3b2, Hsd3b3, Hsd3b6]; no enzyme assigned; 3beta-hydroxy-DELTA5-steroid dehydrogenase (EC 1.1.1.145) [Homo sapiens HSD3B1, HSD3B2; Mus musculus Hsd3b1, Hsd3b2, Hsd3b3, Hsd3b6]; 3(or 17)beta-hydroxysteroid dehydrogenase (EC 1.1.1.51) [Homo sapiens AKR1C1, AKR1C2, AKR1C4, HSD17B1; Mus musculus Hsd17b1]
   note: 3beta-hydroxysteroid dehydrogenase/ Delta5-Delta4-isomerase   two-step reaction; natural substrates
   ids: KEGG R02216; MetaCyc RXN-9722; SABIO-RK 2188; BRENDA BS383305
27. pregnenolone + NADP+ = pregn-5-en-3,20-dione + NADPH + H+
   enzyme: 3beta-hydroxy-DELTA5-steroid dehydrogenase (EC 1.1.1.145) [Homo sapiens HSD3B1, HSD3B2; Mus musculus Hsd3b1, Hsd3b2, Hsd3b3, Hsd3b6]; 3(or 17)beta-hydroxysteroid dehydrogenase (EC 1.1.1.51) [Homo sapiens AKR1C1, AKR1C2, AKR1C4, HSD17B1; Mus musculus Hsd17b1]
   note: natural substrates
   ids: BRENDA BS257030
28. 3,4-dihydroxy-9,10-secoandrosta-1,3,5(10)-triene-9,17-dione + O2 = 3-hydroxy-5,9,17-trioxo-4,5:9,10-disecoandrosta-1(10),2-dien-4-oate
   enzyme: 3,4-dihydroxy-9,10-secoandrosta-1,3,5(10)-triene-9,17-dione 4,5-dioxygenase (EC 1.13.11.25)
   note: natural substrates
   ids: KEGG R04597; MetaCyc 1.13.11.25-RXN; SABIO-RK 4266; BRENDA BR40480
29. 9alpha-hydroxyandrosta-1,4-diene-3,17-dione = 3-hydroxy-9,10-secoandrosta-1,3,5(10)-triene-9,17-dione
   enzyme:  (EC SPONTANEOUS); spontaneous reaction (EC 0.0.0.0)
   note: natural substrates
   ids: MetaCyc RXN-12715; BRENDA BR52868
30. ATP + 3-[(3aS,4S,7aS)-7a-methyl-1,5-dioxo-octahydro-1H-inden-4-yl]propanoate + CoA = AMP + diphosphate + 3-[(3aS,4S,7aS)-7a-methyl-1,5-dioxo-octahydro-1H-inden-4-yl]propanoyl-CoA
   enzyme: 3-[(3aS,4S,7aS)-7a-methyl-1,5-dioxo-octahydro-1H-inden-4-yl]propanoate-CoA ligase (EC 6.2.1.41)
   note: natural substrates
   ids: MetaCyc RXN-12746; BRENDA BR51067
31. propanal + CoA + NAD+ = propanoyl-CoA + NADH + H+
   enzyme: acetaldehyde dehydrogenase (acetylating) (EC 1.2.1.10) [Escherichia coli K-12 mhpF, adhE, eutE]; methylmalonate-semialdehyde dehydrogenase (CoA-acylating) (EC 1.2.1.27) [Homo sapiens ALDH6A1; Mus musculus Aldh6a1; Arabidopsis thaliana ALDH6B2; Bacillus subtilis subsp. subtilis str. 168 iolA]; butanal dehydrogenase (EC 1.2.1.57); propanal dehydrogenase (CoA-propanoylating) (EC 1.2.1.87)
   note: natural substrates
   ids: KEGG R09097; MetaCyc RXN-12736; SABIO-RK 10853; BRENDA BR50602
Gene names in square brackets are Swiss-Prot proteins with that EC number.

Pathway: androgen and estrogen metabolism (BRENDA pathway; reactions matched in BKMS-react)